Pathway figure: BAP1 and USP37 in the HIF signaling pathway
Paper: Dysregulation of ubiquitination modification in renal cell carcinoma. Hongjie You, et al. Front Genet. 2024;15(NA). PMC11693700, F3
Possible Homo sapiens genes, matched automatically to the figure's text: HILPDA, EMP1, NOX4

Caption: The role of BAP1 and USP37 in the HIF signaling pathway. BAP1 deubiquitinates and binds to stabilize HIF-1α, facilitating its association with HIF-1β to promote transcriptional activity in cells. USP37 deubiquitinates and binds to stabilize HIF-2α, thereby enhancing the transcription of its target genes
